DHH: pathway-derived functional interactions
Reactome functional interaction network. Organism: Homo sapiens.

DHH is functionally linked, without direction, to [same complex, shared input] HHIP, PTCH1, PTCH2.